Organism: Geobacillus kaustophilus (strain HTA426)

Member: Pyridoxal 5'-phosphate synthase subunit PdxS, gene pdxS (GK0011), UniProt Q5L3Y2, EC 4.3.3.6
  aldehydo-D-ribose 5-phosphate + D-glyceraldehyde 3-phosphate + L-glutamine = pyridoxal 5'-phosphate + L-glutamate + phosphate + 3 H2O + H(+) [RHEA:31507]
  Function: Catalyzes the formation of pyridoxal 5'-phosphate from ribose 5-phosphate (RBP), glyceraldehyde 3-phosphate (G3P) and ammonia. The ammonia is provided by the PdxT subunit. Can also use ribulose 5-phosphate and dihydroxyacetone phosphate as substrates, resulting from enzyme-catalyzed isomerization of RBP and G3P, respectively.
  Evidence for the pathway: by sequence model
Member: Pyridoxal 5'-phosphate synthase subunit PdxT, gene pdxT (GK0012), UniProt Q5L3Y1, EC 4.3.3.6, 3.5.1.2
  aldehydo-D-ribose 5-phosphate + D-glyceraldehyde 3-phosphate + L-glutamine = pyridoxal 5'-phosphate + L-glutamate + phosphate + 3 H2O + H(+) [RHEA:31507]
  L-glutamine + H2O = L-glutamate + NH4(+) [RHEA:15889]
  Evidence for the pathway: by sequence model

Pathway: pyridoxal 5'-phosphate biosynthesis (cofactor biosynthesis) in Geobacillus kaustophilus (strain HTA426).
